Organism: Sus scrofa
Source: UbiBrowser, known E3 ligase substrates

Substrates (1):
- RAG1 (recombination activating 1): PMID 22199232

E3 family: Other
E3 ubiquitin ligase: RAG1 (recombination activating 1)
